Operon: yusE to yusD operon
Species: Bacillus subtilis 168
Database: SubtiWiki

Genes in order:
1. yusE (BSU_32770): unknown
2. yusD (BSU_32760): unknown

Activated by: spo0A
